Organism: Mycobacterium tuberculosis H37Rv
Source: Abasy Atlas

Repressed targets (1):
- Rv0885, hypothetical protein: weak evidence

Targets with no stated sign (6):
- wag31, cell wall synthesis protein Wag31: weak evidence
- gmhA, phosphoheptose isomerase: weak evidence
- espA, ESX-1 secretion-associated protein EspA: weak evidence
- Rv1116, hypothetical protein: weak evidence
- Rv3049c, monooxygenase: weak evidence
- Rv3888c, membrane protein: weak evidence

Regulon: Rv3050c regulon
Regulator gene: AsnC family transcriptional regulator
